# zinc finger protein 592
KEGG ortholog K19325
Symbol: ZNF592

Functional classification
KEGG Orthology (KO) > Brite Hierarchies > Protein families: signaling and cellular processes > Domain-containing proteins not elsewhere classified
Domain-containing proteins not elsewhere classified > Zinc finger domain-containing proteins > Other zinc finger domain-containing proteins

Genes in model organisms
Homo sapiens (human): ZNF592
Mus musculus (house mouse): Zfp592
Rattus norvegicus (rat): Zfp592
Danio rerio (zebrafish): znf592

References
Nicolas E et al. CAMOS, a nonprogressive, autosomal recessive, congenital cerebellar ataxia, is caused by a mutant zinc-finger protein, ZNF592. Eur J Hum Genet 18:1107-13 (2010) PMID:20531441
